Pathway figure: Signaling events in murine heart development and cardiac ESC differentiation
Paper: Building and Repairing the Heart: What Can We Learn from Embryonic Development?. Ana G. Freire, et al. Biomed Res Int. 2014;2014:679168. PMC4016833, Figure 1
Possible Homo sapiens genes, matched automatically to the figure's text: TBX5, SHF, ISL1, NODAL

Caption: Signaling events in murine heart development and cardiac ESC differentiation. In both systems, mesodermal induction from the epiblast is regulated by Wnt/β-catenin, Nodal/Activin, and BMP signaling pathways and correlates with Brachyury upregulation. Further commitment of mesodermal progenitors to cardiac mesoderm and consequent first heart field (FHF) formation require the inhibition of Wnt signaling and expression of BMPs. Similarly, in ESCs system, Notch pathway inhibits Wnt/β-catenin signaling and activates BMP to specify cardiac fates. Wnt/β-catenin signaling is then activated to allow proliferation and maintenance of the SHF, both in embryo and ESCs. Further differentiation from the cardiac crescent stage to the following morphogenic phases of embryonic heart development and, in parallel, the expression of cardiomyocyte differentiation genes in ESCs require inhibition of Wnt/β-catenin. In the embryo and ESCs, this is achieved by Notch and noncanonical Wnt signaling, which inhibit the effect of Wnt/β-catenin and instruct progenitor cells within the SHF to leave the proliferative state and start differentiating. ⊣ represents inhibitory effect; ⤾ represents maintenance of a proliferative state.
